Fig 2A Autoregulation of Release Factor 2 (RF2) synthesis by programmed +1 ribosomal frameshifting
Programmed Ribosomal Frameshifting Goes Beyond Viruses. Jonathan D. Dinman. Microbe Wash DC. 2006 Nov;1(11):521-527. PMC1885200, F2

Fig 2A Autoregulation of Release Factor 2 (RF2) synthesis by programmed +1 ribosomal frameshifting. The open reading frame encoding RF2, the translation termination factor that recognizes the UGA and UAA termination codons, contains an in-frame UGA codon that must be bypassed for complete translation of the protein. Low levels of RF2 promote inefficient recognition of the UGA codon. Ribosome pausing at this site enables base-pairing between an upstream Shine-Dalgarno like sequence, repositioning the ribosome to the +1 reading frame. The resulting +1 PRF event results in RF2 production. As RF2 levels rise, UGA codon recognition increases, dampening frameshifting and RF2 production.Figure 2B Autoregulation of polyamine synthesis by programmed +1 ribosomal frameshifting. Ornithine decarboxylase (ODC) converts ornithine into putrescine, the substrate for all subsequent polyamine biosynthesis. Excess levels of polyamines stimulate +1 programmed ribosomal frameshifting on the antizyme mRNA, resulting in synthesis of antizyme (AZ). This enzyme sequesters ODC, triggering ODC degradation by the 26S proteosome. AZ is not degraded, but is recycled into the pathway.

Possible Homo sapiens genes, matched automatically to the figure's text: TECR
